Regulon: SPO0590 regulon
Organism: Roseovarius nubinhibens ISM
Source: RegPrecise 3
Regulator type: Transcription factor
Regulation mode: repressor
Size: 5 genes in 2 operons
Method: comparative genomics reconstruction; positions are relative to the first gene's start codon
Biological process: Sugar utilization
Regulator family: LacI
Regulator locus tag: ISM_05005
Regulog: SPO0590 - Rhodobacterales

Regulated operons:
Operon hisD1-gno-sdh-usp
  Sites: AAATGTAAGCGCTTGCAATA at -109 (score 6.2); CCATGCAAGCGCTTACATTG at -86 (score 6.5)
  hisD1 (ISM_05010): putative histidinol dehydrogenase
  gno (ISM_05015): Gluconate 5-dehydrogenase (EC 1.1.1.69)
  sdh (ISM_05020): Sorbitol dehydrogenase (EC 1.1.1.14)
  usp (ISM_05025): Universal stress family protein
Operon SPO0590
  Sites: CAATGTAAGCGCTTGCATGG at -102 (score 6.5); TATTGCAAGCGCTTACATTT at -79 (score 6.2)
  SPO0590 (ISM_05005): Transcriptional regulator, LacI family
